Pathway figure: Endothelial cell metabolism in normal and diseased vasculature
Paper: Endothelial cell metabolism in normal and diseased vasculature. Guy Eelen, et al. Circ Res. ;116(7):1231-1244. PMC4380230, F2
Text mining of the figure suggests these Homo sapiens genes: AR, PARP1, GAPDH, DHFR, HMGCR, MTHFR, RHOA, AGXT2

Caption: A, In diabetes, hyperglycemia triggers mainly increased ROS production through eNOS uncoupling and PPP impairment resulting in stalled glycolytic flux with glycolytic intermediates being diverted into alternative metabolic pathways leading to additional excess ROS and AGEs production. B, Atherosclerosis is characterized at a metabolic level mainly by eNOS uncoupling resulting in excess ROS production and loss of NO-dependent vasodilation. Abbreviations used: as in . 1,3BPG: 1,3-bisphosphoglycerate; 3DG: 3-deoxyglucosone; ADMA: asymmetric dimethyl arginine; AGE: advanced glycation end product; AGXT2: alanine-glyoxylate aminotransferase; AR: aldose reductase; BH2: 7,8-dihydrobiopterin; BH4: tetrahydrobiopterin; DAG: diacylglycerol; DDAH: dimethyl-arginine dimethyl-aminohydrolase; DHFR: dihydrofolate reductase; eNOS: endothelial nitric oxide synthase; G6PDH: glucose-6-phosphate dehydrogenase; GADPH: glyceraldehyde-3-phosphate dehydrogenase; GFAT: glutamine fructose-6-phosphate amidotransferase; GGPP: geranylgeranyl pyrophosphate; GTP: guanosine triphosphate; GTPCH: GTP cyclohydrolase; HMG-CoA: hydroxymethylglutaryl coenzyme A; HMGCR: 3-hydroxy-3-methylglutaryl-CoA reductase; MET: methionine; MTHFR: methylenetetrahydrofolate reductase; PARP1: polyADP-ribose polymerase 1; PKC: protein kinase C; PPP: pentose phosphate pathway; SDH: sorbitol dehydrogenase.
